# NsrR regulon

Organism: Burkholderia glumae BGR1
Source: RegPrecise 3
Regulator type: Transcription factor
Regulation mode: repressor
Size: 3 genes in 2 operons
Method: comparative genomics reconstruction; positions are relative to the first gene's start codon

Regulated operons:
- hcp-hcr. Site: GATGCATGAATGACGCATC at -110 (score 4.9). Genes: hcp (bglu_2g04830): Hydroxylamine reductase (EC 1.7.-.-); hcr (bglu_2g04840): NADH oxidoreductase hcr (EC 1.-.-.-).
- hmp. Site: AATGTATCGTGTATGAATC at -48 (score 4.4). Genes: hmp (bglu_1g06210): Flavohemoprotein (Hemoglobin-like protein) (Flavohemoglobin) (Nitric oxide dioxygenase) (EC 1.14.12.17).

Biological process: Nitrosative stress response
Effector: Nitric oxide
Regulator family: Rrf2
Regulator locus tag: bglu_1g14220
Regulog: NsrR - Burkholderia
